Gestrinone
Homo sapiens, Comparative Toxicogenomics Database, MeSH D005867

Gestrinone affects the localization of protein:
- AR (PMID 28478275)

Interactions in context:
- Gestrinone binds to and results in increased activity of AR protein (PMID 28478275)
